AMP biosynthesis via salvage pathway in Alkalilimnicola ehrlichii (strain ATCC BAA-1101 / DSM 17681 / MLHE-1)

Class: Purine metabolism

Sub-pathway: AMP from ADP
Step 1 of 1: Adenylate kinase, gene adk (Mlg_1256), UniProt Q0A982, EC 2.7.4.3
  AMP + ATP = 2 ADP [RHEA:12973]
  Location: Cytoplasm
  Function: Catalyzes the reversible transfer of the terminal phosphate group between ATP and AMP. Plays an important role in cellular energy homeostasis and in adenine nucleotide metabolism.
  Evidence for the pathway: by sequence model
